Se-Adenosylselenomethionine (cpd03392) in ModelSEED biochemistry

formula C15H23N6O5Se, charge 1, mass 446.0; SMILES C[Se+](CC[C@H]([NH3+])C(=O)[O-])C[C@H]1O[C@@H](n2cnc3c(N)ncnc32)[C@H](O)[C@@H]1O; InChIKey GGJFWMOVUFBSIN-AIRLBKTGSA-O

Synonyms: L-adenosylselenomethionine; Se-adenosyl-L-selenomethionine zwitterion; [(3S)-3-azaniumyl-3-carboxylatopropyl](5'-deoxyadenosin-5'-yl)(methyl)selenonium

KEGG C05691; ChEBI 62227; BiGG seasmet

Formed in:
- H2O + ATP + Selenomethionine => Phosphate + PPi + Se-Adenosylselenomethionine (rxn03264, EC 2.5.1.6)
Consumed in:
- Se-Adenosylselenomethionine + R <=> Se-Adenosylselenohomocysteine + CH3-R (rxn06818, EC 2.1.1.-)